Relations of Homo sapiens KIR2DL1 in Comparative Toxicogenomics Database, through Pathway Commons

KIR2DL1 is affected by 5-azacytidine [PMID 18945643, 19394699]; Arsenic [PMID 18414638]; benzo[a]pyrene [PMID 27901495]; valproic acid [PMID 29154799]; zoledronic acid [PMID 20977926].